Il27: innate immunity interactions
Curated in InnateDB. Organism: Mus musculus.

- Complex of 45 interactors (physical association; Oasl1 dna, Irf7 dna, Fgl2 dna, Ccl5 dna, Edil3 dna, Hist1h2bb dna, Il10 dna, Rsad2 dna, Ccrn4l dna, Mx1 dna, Cd72 dna, Ifih1 dna, Cmpk2 dna, Zfp583 dna, Cbr2 dna, Oas3 dna, Mx2 dna, Gpr85 dna, Ifi27l2a dna, Bank1 dna, Olfr1230 dna, Oasl2 dna, Il27 dna, Stard6 dna, Ddx60 dna, Ddhd1 dna, Nusap1 dna, Nt5c3 dna, Rtp4 dna, Mrto4 dna, Cenpw dna, Htr2a dna, Siglec1 dna, Fbxo39 dna, Rad51 dna, Usp18 dna, Cdkn2c dna, Rdh14 dna, Plk1 dna, Ddx58 dna, Gm5129 dna, Dhx58 dna). chromatin immunoprecipitation assay, macrophage, bone marrow, PMID 22982991
- Fli1 interacts with Il27 (transcriptional regulation; Il27 dna). chromatin immunoprecipitation assay, macrophage, peritoneal macrophage, PMID 26900987
- Fos interacts with Il27 (physical association; Il27 dna). chromatin immunoprecipitation assay, macrophage, ascites, PMID 21482740
- Irf1 interacts with Il27 (physical association; Il27 dna). unspecified method, PMID 17227910; electrophoretic mobility supershift assay, macrophage, ascites, PMID 17227910; chromatin immunoprecipitation assays, peritoneal macrophage, PMID 17227910; chromatin immunoprecipitation assay, peritoneal macrophage, peritoneum, PMID 20435892
- Irf1 interacts with Il27 (physical association; Irf1 dna, Il27 dna). unspecified method, PMID 17227910; electrophoretic mobility supershift assay, macrophage, ascites, PMID 17227910; chromatin immunoprecipitation assays, peritoneal macrophage, PMID 17227910; chromatin immunoprecipitation assay, peritoneal macrophage, peritoneum, PMID 20435892
- Irf8 interacts with Il27 (physical association; Il27 dna). chromatin immunoprecipitation assay, peritoneal macrophage, peritoneum, PMID 20435892
- Rel interacts with Il27 (physical association; Il27 dna). unspecified method, PMID 17227910; electrophoretic mobility supershift assay, macrophage, ascites, PMID 17227910